HDA2 (SGD:S000002703)
Organism: Saccharomyces cerevisiae S288C
Type: Gene Ontology causal activity model

Annotated activities:
- HDA2 has DNA binding [direct assay: PMID 19573535]
- HDA2 has chromatin binding [direct assay: PMID 16415367]
- HDA2 acts in regulatory ncRNA-mediated gene silencing [mutant phenotype: PMID 18022365]
- HDA2 acts in negative regulation of transcription by RNA polymerase II [mutant phenotype: PMID 11287668]
Other statements:
- HDA2 (contributes to histone deacetylase activity) [direct assay: PMID 19573535]
- HDA2 (located in cytosol) [direct assay: PMID 22932476]
- HDA2 (located in nucleus) [direct assay: PMID 22932476]
- HDA2 (part of HDA1 complex) [direct assay: PMID 11287668]